The Reovirus Viroporin VP10 (RVP10) Family (TC 1.A.92)
======================================================

Transporter Classification Database family. Class 1: Channels/Pores; subclass 1.A: α-Type Channels.

Scylla serrata reovirus (SsRV) is a pathogen that can severely damage mud crab (Scylla serrata) aquaculture. Protein p35 with 2 TMSs, also called VP10, is encoded by the S10 gene. SsRV p35 can induce membrane permeability changes when expressed in Escherichia coli. Expressed in bacterial cells, it exists as monomers under reducing conditions but forms homodimers and homotrimers under non-reducing conditions. p35 therefore has the properties of a viroporin. It may resemble NS3-like proteins (TC#9.B.66).